MNXR200371: reaction in the MetaNetX namespace

Reaction: an L-threonyl-[tRNAThr] + AMP = L-threonyl-5'-AMP + a tRNAThr
Not balanced or not checked.
Compounds:
- an L-threonyl-[tRNAThr] (MNXM167417; metacycM:Charged-THR-tRNAs), C32H42N12O23P3*, charge -2, SMILES [*]OP(=O)([O-])OC[C@H]1O[C@@H](N2C=CC(N)=NC2=O)[C@H](O)[C@@H]1OP(=O)([O-])OC[C@H]1O[C@@H](N2C=CC(N)=NC2=O)[C@H](O)[C@@H]1OP(=O)([O-])OC[C@H]1O[C@@H](N2C=NC3=C(N)N=CN=C32)[C@H](OC(=O)[C@@H]([NH3+])[C@@H](C)O)[C@@H]1O
- AMP (MNXM728294; chebi:456215), C10H12N5O7P, charge -2, SMILES NC1=NC=NC2=C1N=CN2[C@@H]1O[C@H](COP(=O)([O-])[O-])[C@@H](O)[C@H]1O
- L-threonyl-5'-AMP (MNXM18960; chebi:64847), C14H20N6O9P, charge -1, SMILES C[C@@H](O)[C@H](N)C(=O)OP(=O)([O-])OC[C@H]1O[C@@H](N2C=NC3=C2N=CN=C3N)[C@H](O)[C@@H]1O
- a tRNAThr (MNXM90883; metacycM:THR-tRNAs), C28H34N11O21P3*, charge -3, SMILES [*]OP(=O)([O-])OC[C@H]1O[C@@H](N2C=CC(N)=NC2=O)[C@H](O)[C@@H]1OP(=O)([O-])OC[C@H]1O[C@@H](N2C=CC(N)=NC2=O)[C@H](O)[C@@H]1OP(=O)([O-])OC[C@H]1O[C@@H](N2C=NC3=C(N)N=CN=C32)[C@H](O)[C@@H]1O

The same reaction in each source database:
- MetaCyc RXN-23900: (L-threonyl)adenylate + a tRNAThr => an L-threonyl-[tRNAThr] + AMP + H+
